Candidate Homo sapiens genes, from OCR of the figure and alias matching: IK, IL1B, MT-CO2
Candidate Mus musculus genes, from OCR of the figure and alias matching: Ik, ba, mt-Co2

Caption: Schematic illustration of the anti-inflammatory action of PUG in macrophage RAW264.7 cells.
Paper: Prunetinoside Inhibits Lipopolysaccharide-Provoked Inflammatory Response via Suppressing NF-κB and Activating the JNK-Mediated Signaling Pathway in RAW264.7 Macrophage Cells. Abuyaseer Abusaliya, et al. Int J Mol Sci. 2022 May;23(10):5442. PMC9140926, F10
Pathway figure: Prunetinoside Inhibits Lipopolysaccharide-Provoked Inflammatory Response via Suppressing NFKB and Activating the JNK-Mediated Signaling Pathway in RAW264.7 Macrophage Cells
